Possible Homo sapiens genes, matched automatically to the figure's text: IL1B, PC, MYC, CCL2, CXCL5, CXCL12, ARG1, MMP9

Caption: Cytokines like M-, G- and GM-CSF stimulate myeloid cell development from hematopoietic stem cells (HSCs). Increased production of these cytokines during tumorogenesis interferes with normal myeloid development resulting in the generation of immature myeloid cells. In presence of factors like IL-6, L-1β and TNF−α, these differentiate into MDSCs. Furthermore, cancer cells secrete factors like PGE2 and CXCL12 that help in the recruitment of MDSCs to the TME. Finally, the activation of STAT3 pathway results in the expression of several factors like ARG-1, IDO, TGF-β, ROS etc. These are involved in mediating the tumor promoting function of MDSCs. The arrows “→” indicate “results in; the arrows “← →” indicate interconnectivity and the arrows “→” indicate a suppressive effect. Abbreviations: ARG-1: arginase-1; CXCL12: chemokine C-X-C motif ligand 12; G-CSF: granulocyte-colony stimulating factor; GM-CSF: granulocyte macrophage-CSF; HSC: hematopoietic stem cell; IDO: indoleamine 2,3 deoxygenase; IL: interleukin; iMC: immature myeloid cell; M-CSF: macrophage-CSF; MDSC: myeloid-derived suppressor cell; PC: progenitor cell; PGE2: prostaglandin E2; ROS: reactive oxygen species; STAT3: signal transducer and activator of transcription 3; TGF-β: transforming growth factor-β; TME: tumor microenvironment; TNF-α: tumor necrosis factor-α.
Paper: Signal transducer and activator of transcription 3 in myeloid-derived suppressor cells: an opportunity for cancer therapy. Inès Dufait, et al. Oncotarget. 2016 Jul 5;7(27):42698-42715. PMC5173167, F1
Pathway figure: Signal transducer and activator of transcription 3 in myeloid-derived suppressor cells: an opportunity for cancer therapy
